ENHO signalling
Organism: Homo sapiens
Source: CellChatDB v2

Ligand -> receptor pairs (+ joins subunits):
ENHO -> GPR19 (secreted signaling; PMID 28476646)

Ligand-side genes: ENHO (Adropin)
Receptor genes: GPR19 (Probable G protein-coupled receptor 19)